A compound

Properties:
- Formula: C25H42N7O18P3S
- Exact mass: 853.1520
- Mol weight: 853.63

Reactions:
- this compound + NADP+ <=> Acetoacetyl-CoA + NADPH + H+ (R05576, EC 1.1.1.157)
- Crotonoyl-CoA + H2O <=> this compound (R05595, EC 4.2.1.17)

The compound described above: 3-Hydroxybutanoyl-CoA
KEGG compound C05116
Also called: 3-Hydroxybutyryl-CoA

Cross-references:
- CAS: 2871-66-1
- PubChem: 7540
- ChEBI: 37050
- NIKKAJI: J2.754.726E
